Pathway figure: Pathway that signal prolonged cutaneous allodynia elicited by CGRP released and associated with neurogenic inflammation
Paper: Schwann cell endosome CGRP signals elicit periorbital mechanical allodynia in mice. Francesco De Logu, et al. Nat Commun. 2022;13:646. PMC8813987, F9
Candidate Homo sapiens genes, from OCR of the figure and alias matching: TRPV1, TRPA1, RAMP1, NOX1
Candidate Mus musculus genes, from OCR of the figure and alias matching: Trpv1, Trpa1, Ramp1, Nox1

Caption: The pro-migraine neuropeptide, CGRP, released from trigeminal cutaneous afferents, activates CLR/RAMP1 on Schwann cells. CLR/RAMP1 traffics to endosomes, where sustained G protein signaling increases cAMP and stimulates PKA that results in nitric oxide synthase activation. The ensuing release of nitric oxide targets the oxidant-sensitive channel, TRPA1, in Schwann cells, which elicits persistent ROS generation. ROS triggers TRPA1 on adjacent C- (1) or Aδ-fiber (2) afferents resulting in periorbital allodynia, a hallmark of migraine pain. The inset shows several unmyelinated axons invaginated into a Schwann cell forming a Remak bundle.
